# POLR2G
Organism: Homo sapiens
Identifier: P62487
Protein name: DNA-directed RNA polymerase II subunit RPB7

Regulation collected from pathway and interaction resources:
- WHR1 (Winged helix repair factor 1) acts on POLR2G [HPRD, PhosphoPoint, SPIKE; PMID 14667819, 17145710]
- VHL (von Hippel-Lindau disease tumor suppressor) inhibits POLR2G [HPRD, Lit-BM-17, Wang; PMID 12912922]
- Signalling regulators without a cited paper, each activates POLR2G: CCNT1, CCNT2, CDK9, ERCC2, ERCC3, GTF2H1, GTF2H3, GTF2H4 [Wang]
- FOXP3 (Forkhead box protein P3) regulates transcription of POLR2G [HTRIdb; PMID 20554955]
- Binding partners, no direction known: GTF2F1 [HINT, Wang; PMID 26496610, 35271311]; HOXC5 [HuRI, IntAct; PMID 32296183]; LMO2 [HINT, HuRI, IntAct; PMID 33961781, 32296183]; MED19 [HINT, SPIKE; PMID 15175163, 21729782, 17145710]; MED26 [HINT, SPIKE; PMID 15175163, 21729782, 26496610, 33961781, 17145710]; MED29 [HINT, SPIKE; PMID 15175163, 26496610, 17145710]; MED9 [HINT, SPIKE; PMID 15175163, 35271311, 17145710]; POLR2A [HINT, HPRD, Wang; PMID 19240132, 26496610, 27193682, 30190596, 31110295, 33707221, 33767390, 33961781, 35271311, 9201987]; POLR2B [HINT, Wang; PMID 26496610, 27193682, 31110295, 33707221, 33767390, 33961781, 35271311]; POLR2C [HINT, HPRD, Wang; PMID 26496610, 33961781, 35271311, 9201987]; POLR2D [HINT, HPRD, Wang; PMID 10567706, 16282592, 26496610, 27193682, 30190596, 31110295, 33707221, 33767390, 33961781, 35271311, 9528765]; POLR2E [HINT, HPRD, Wang; PMID 10567706, 26496610, 33961781, 35271311, 9201987]; POLR2F [HINT, HPRD, Wang; PMID 26496610, 27193682, 30190596, 31110295, 33707221, 33767390, 33961781, 35271311, 9201987]; POLR2G [HINT, HPRD; PMID 16282592, 9201987]; POLR2H [HINT, HPRD, Wang; PMID 26496610, 33961781, 35271311, 9201987]; POLR2I [HINT, Wang; PMID 26496610, 33961781, 35271311]; POLR2J [HINT, Wang; PMID 26496610, 33961781, 35271311]; POLR2K [HINT, Wang; PMID 35271311, 9201987]; POLR2L [HINT, Wang; PMID 33961781, 9201987]

Intercellular roles and location: intracellular